Arabidopsis thaliana Cell Cycle (SBML model, repository KevinJChen/cellcollective)

Publication: PMID 26340681

Cell cycle control is fundamental in eukaryotic development. Several modeling efforts have been used to integrate the complex network of interacting molecular components involved in cell cycle dynamics. In this paper, we aimed at recovering the regulatory logic upstream of previously known components of cell cycle control, with the aim of understanding the mechanisms underlying the emergence of the cyclic behavior of such components. We focus on Arabidopsis thaliana, but given that many components of cell cycle regulation are conserved among eukaryotes, when experimental data for this system was not available, we considered experimental results from yeast and animal systems. We are proposing a Boolean gene regulatory network (GRN) that converges into only one robust limit cycle attractor that closely resembles the cyclic behavior of the key cell-cycle molecular components and other regulators considered here. We validate the model by comparing our in silico configurations with data from loss- and gain-of-function mutants, where the endocyclic behavior also was recovered. Additionally, we approximate a continuous model and recovered the temporal periodic expression profiles of the cell-cycle molecular components involved, thus suggesting that the single limit cycle attractor recovered with the Boolean model is not an artifact of its discrete and synchronous nature, but rather an emergent consequence of the inherent characteristics of the regulatory logic proposed here. This dynamical model, hence provides a novel theoretical framework to address cell cycle regulation in plants, and it can also be used to propose novel predictions regarding cell cycle regulation in other eukaryotes.

Compartments: cytosol

Species
- E2Fa: symbol S_1; initial 0; levels 0-1. Gene ID: 818174 Protein name: Transcription factor E2FA Gene name: E2FA UniProt ID: Q9FNY0
- E2Fe: symbol S_2; initial 0; levels 0-1. Protein name: E2F transcription factor-like E2FE Gene name: E2FE UniProt ID: Q8LSZ4 Gene ID: 823971
- CDKB1;1: symbol S_3; initial 0; levels 0-1. Protein name: Retinoblastoma-related protein 1 Gene name: RBR1 Uniprot ID: Q9LKZ3 Gene ID: 820408
- SCF: symbol S_4; initial 0; levels 0-1. Skp1/Cullin/F-box
- MYB77: symbol S_5; initial 0; levels 0-1. Protein name: MYB77 Gene name: AtMYB77 UniProt ID: O49745 Gene ID: 824168
- RBR: symbol S_6; initial 0; levels 0-1. Retinoblastoma-related protein 1 Gene name: RBR1 UniProt ID: Q9LKZ3 Gene ID: 820408
- E2Fb: symbol S_7; initial 0; levels 0-1. Protein name: Transcription factor E2FB Gene name: E2FB UniProt ID: Q9FV71 Gene ID: 832283
- E2Fc: symbol S_8; initial 0; levels 0-1. Protein name: Transcription factor E2FC Gene name: E2FC UniProt ID: Q9FV70 Gene ID: 841202
- CYCA2;3: symbol S_9; initial 0; levels 0-1. Protein name: Cyclin-A2-3 Gene name: CYCA2-3 UniProt ID: Q38819 Gene ID: 838127
- APC/C: symbol S_10; initial 0; levels 0-1. Anaphase-promoting complex/Cyclosome
- MYB3R1/4: symbol S_11; initial 0; levels 0-1. Gene ID: 829409/831023 UniProt ID: Q9S7G7/Q94FL9 Gene name: MYB3R-1/MYB3R4 Protein name: Myb-related protein 3R-1/MYB transcription factor
- CYCD3;1: symbol S_12; initial 0; levels 0-1. Protein name: Cyclin-D3-1 Gene name: CYCD3-1 UniProt ID: P42753 Gene ID: 829564
- CYCB1;1: symbol S_13; initial 0; levels 0-1. Protein name: Cyclin-B1-1 Gene name: CYCB1-1 UniProt ID: P30183 Gene ID: 829904
- KRP1: symbol S_14; initial 0; levels 0-1. Protein name: Cyclin-dependent kinase inhibitor 1 Gene name: KRP1 UniProt ID: Q67Y93

Logical rules
- E2Fa: level 1 if S_9 = 1 and not (S_8 = 1) and not (S_3 = 1) and not (S_1 = 1) or S_3 = 1 and not (S_8 = 1) and not (S_9 = 1) and not (S_1 = 1) or S_1 = 1 and not (S_3 = 1 and S_9 = 1) or not (S_8 = 1 or S_3 = 1 or S_9 = 1 or S_1 = 1); otherwise 0
   inputs: E2Fc (inhibits), CDKB1;1 (dual effect), CYCA2;3 (dual effect), E2Fa (dual effect)
   E2Fc inhibits E2Fa. E2Fa activates E2Fa. CDK1;1 in conjunction with CYCA2;3 inhibits E2Fa. CDKB1;1 and CYCA2;3 are listed as positive regulators when the other three nodes are inactive in order to match the Boolean logic E2Fa = (E2Fa ∨ ¬E2Fc) ∧ ¬(CDKB1; 1 ∧ CYCA2; 3). These interactions are added in order to match the behavior in the original equation.
- E2Fe: level 1 if S_6 = 1 and not (S_8 = 1) and not (S_5 = 1) and not (S_12 = 1) and not (S_7 = 1) and not (S_14 = 1) or S_12 = 1 and not (S_8 = 1) and not (S_5 = 1) and not (S_6 = 1) and not (S_7 = 1) and not (S_14 = 1) or S_12 = 1 and S_6 = 1 and S_14 = 1 and not (S_8 = 1) and not (S_5 = 1) and not (S_7 = 1) or S_7 = 1 and S_14 = 1 and not (S_8 = 1) and not (S_5 = 1) and not (S_12 = 1) and not (S_6 = 1) or S_12 = 1 and S_6 = 1 and S_7 = 1 and S_14 = 1 and not (S_8 = 1) and not (S_5 = 1) or S_14 = 1 and not (S_8 = 1) and not (S_5 = 1) and not (S_12 = 1) and not (S_6 = 1) and not (S_7 = 1) or S_7 = 1 and not (S_8 = 1) and not (S_5 = 1) and not (S_12 = 1) and not (S_6 = 1) and not (S_14 = 1) or S_7 = 1 and (not (S_6 = 1) or not (S_14 = 1) and S_12 = 1) or S_12 = 1 and S_7 = 1 and S_14 = 1 and not (S_8 = 1) and not (S_5 = 1) and not (S_6 = 1) or S_6 = 1 and S_14 = 1 and not (S_8 = 1) and not (S_5 = 1) and not (S_12 = 1) and not (S_7 = 1) or S_7 = 1 and S_6 = 1 and S_14 = 1 and not (S_8 = 1) and not (S_5 = 1) and not (S_12 = 1) or S_5 = 1 or S_7 = 1 and S_8 = 1 and S_14 = 1 and not (S_5 = 1) and not (S_12 = 1) and not (S_6 = 1) or S_12 = 1 and S_14 = 1 and not (S_8 = 1) and not (S_5 = 1) and not (S_6 = 1) and not (S_7 = 1) or S_12 = 1 and S_6 = 1 and S_7 = 1 and not (S_8 = 1) and not (S_5 = 1) and not (S_14 = 1) or S_7 = 1 and S_6 = 1 and not (S_8 = 1) and not (S_5 = 1) and not (S_12 = 1) and not (S_14 = 1) or S_12 = 1 and S_6 = 1 and not (S_8 = 1) and not (S_5 = 1) and not (S_7 = 1) and not (S_14 = 1) or not (S_8 = 1 or S_5 = 1 or S_12 = 1 or S_6 = 1 or S_7 = 1 or S_14 = 1); otherwise 0
   inputs: E2Fc (dual effect), MYB77 (dual effect), CYCD3;1 (dual effect), RBR (dual effect), E2Fb (dual effect), KRP1 (dual effect)
   CYCD3;1 activates E2Fe when KRP1 is inactive. E2Fb activates E2Fe. MYB77 activates E2Fe. E2Fc inhibits E2Fc.
- CDKB1;1: level 1 if S_5 = 1 or S_7 = 1 and (S_12 = 1 and not (S_14 = 1) or not (S_6 = 1)) and not (S_8 = 1) or S_11 = 1; otherwise 0
   inputs: E2Fc (inhibits), MYB77 (activates), CYCD3;1 (activates), RBR (inhibits), E2Fb (activates), KRP1 (inhibits), MYB3R1/4 (activates)
   E2Fb activates CDKB1;1 when KRP1 is inactive and CYCD3;1 is active or when RBR is inactive. MYB77 activates CDKB1;1. MYB3R1/4 activates CDKB1;1. E2Fc inhibits CDKB1;1.
- SCF: level 1 if S_11 = 1 and not (S_10 = 1) or S_7 = 1 and (S_12 = 1 and not (S_14 = 1) or not (S_6 = 1)) and not (S_10 = 1); otherwise 0
   inputs: CYCD3;1 (activates), RBR (inhibits), E2Fb (activates), APC/C (inhibits), KRP1 (inhibits), MYB3R1/4 (activates)
   E2Fb activates SCF when CYCD3;1 is active and RBR is inactive or when RBR is inactive. MYB3R1/4 activates SCF. APC/C inhibits SCF.
- MYB77: level 1 if S_7 = 1 and (not (S_6 = 1) or S_12 = 1 and not (S_14 = 1)); otherwise 0
   inputs: CYCD3;1 (activates), RBR (inhibits), E2Fb (activates), KRP1 (inhibits)
   E2Fb activates MYB77 when CYCD3;1 is active and KRP1 is inactive or when RBR is inactive.
- RBR: level 1 if S_11 = 1 and (S_14 = 1 or not (S_12 = 1)) or S_1 = 1 and (not (S_12 = 1) or S_14 = 1) and not (S_6 = 1 and (not (S_12 = 1) or S_14 = 1)); otherwise 0
   inputs: CYCD3;1 (inhibits), RBR (inhibits), KRP1 (activates), E2Fa (activates), MYB3R1/4 (activates)
   E2Fa (when KRP1 is active and CYCD3;1 is inactive) activates RBR. RBR (when KRP1 is active and CYCD3;1 is inactive) inhibits RBR. MYB3R1/4 (when KRP1 is active and CYCD3;1 is inactive) activates RBR.
- E2Fb: level 1 if S_1 = 1 and not (S_6 = 1); otherwise 0
   inputs: RBR (inhibits), E2Fa (activates)
   E2Fa activates E2Fb. RBR inhibits E2Fb.
- E2Fc: level 1 if S_11 = 1 and not (S_4 = 1 and S_12 = 1 and not (S_14 = 1)) or S_1 = 1 and not (S_4 = 1 and S_12 = 1 and not (S_14 = 1) or S_6 = 1); otherwise 0
   inputs: CYCD3;1 (activates), SCF (inhibits), RBR (inhibits), KRP1 (inhibits), E2Fa (activates), MYB3R1/4 (activates)
   MYB3R1/4 activates E2Fc. SCF (when KRP1 is inactve and CYCD3;1 is active) inhibits E2Fc. E2Fa binds to and activates E2Fc. RBR inhibits E2Fc.
- CYCA2;3: level 1 if S_5 = 1 and not (S_10 = 1) or S_11 = 1 and not (S_10 = 1); otherwise 0
   inputs: MYB77 (activates), APC/C (inhibits), MYB3R1/4 (activates)
   MYB77 activates CYCA2;3. MYB3R1/4 activates CYCA2;3. APC/C inhibits CYCA2;3.
- APC/C: level 1 if S_1 = 1 and not (S_6 = 1 or S_2 = 1) or S_5 = 1 and not (S_2 = 1) or S_11 = 1 and not (S_2 = 1); otherwise 0
   inputs: MYB77 (activates), RBR (inhibits), E2Fe (inhibits), E2Fa (activates), MYB3R1/4 (activates)
   E2Fa activates APC/C. E2Fe inhibits APC/C. MYB3R1/4 activates APC/C. MYB77 activates APC/C. RBR inhibits APC/C.
- MYB3R1/4: level 1 if S_11 = 1 and S_13 = 1 and not (S_14 = 1) or S_5 = 1; otherwise 0
   inputs: MYB77 (activates), CYCB1;1 (activates), KRP1 (inhibits), MYB3R1/4 (activates)
   MYB3R1/4 in conjunction with CYCB1;1 actuvates MYB3R1/4. MYB77 activates MYB3R1/4. KRP1 inhibits MYB3R1/4.
- CYCD3;1: level 1 if not (S_4 = 1); otherwise 0
   inputs: SCF (inhibits)
   SCF inhibits CYCD3;1.
- CYCB1;1: level 1 if S_5 = 1 and not (S_10 = 1) or S_11 = 1 and not (S_10 = 1) or S_7 = 1 and (S_12 = 1 and not (S_14 = 1) or not (S_6 = 1)) and not (S_10 = 1 or S_8 = 1); otherwise 0
   inputs: E2Fc (inhibits), MYB77 (activates), CYCD3;1 (activates), RBR (inhibits), E2Fb (activates), KRP1 (inhibits), APC/C (inhibits), MYB3R1/4 (activates)
   KRP1 in conjunction with CYCD3;1 inhibits CYCB1;1. MYB3R1/4 activates CYCB1;1. APC/C inhibits CYCB1;1. MYB77 activates CYCB1;1. RBR inhibits CYCB1;1. E2Fb activates CYCB1;1. E2Fc inhibits CYCB1;1.
- KRP1: level 1 if S_5 = 1 and not (S_3 = 1 and S_4 = 1 and S_9 = 1) or S_11 = 1 and not (S_3 = 1 and S_4 = 1 and S_9 = 1); otherwise 0
   inputs: MYB77 (activates), CDKB1;1 (inhibits), SCF (activates), CYCA2;3 (activates), MYB3R1/4 (activates)
   CDKB1;1 in conjunction with CYCA2;3 and SCF inhibits KRP1. MYB77 activates KRP1. MYB3R1/4 activates KRP1.